Organism: Saccharomyces cerevisiae S288C
Assembly: Heterotetramer

Components:
- SEC63 (Protein translocation protein SEC63, UniProt P14906), 1 copy
- SEC62 (Translocation protein SEC62, UniProt P21825), 1 copy
- SEC66 (Translocation protein SEC66, UniProt P33754), 1 copy
- SEC72 (Translocation protein SEC72, UniProt P39742), 1 copy

Evidence: physical interaction evidence used in manual assertion (ECO:0000353); intact:EBI-9352389
References: PMID 20826819, PMID 33305433, PMID 25097231

Complex: SEC62-SEC63 complex
Complex Portal accession: CPX-3056
Also called: Sec62-Sec63-Sec71-Sec72 complex; SEC62/SEC63 complex

Required for post-translational translocation of nascent proteins into the endoplasmic reticulum. Plays a crucial role in targeting of the signal recognition particle-independent protein substrate to the protein-conducting channel and also in the assembly of the post-translocon complex (CPX-3055).

Gene Ontology: Sec62/Sec63 complex (GO:0031207); rough endoplasmic reticulum membrane (GO:0030867); posttranslational protein targeting to membrane, translocation (GO:0031204)